Apratastat (USAN/INN)
KEGG drug D08859

## Properties
- Formula: C17H22N2O6S2
- Exact mass: 414.0919
- Mol weight: 414.50

## Efficacy
- Antirheumatic

## Targets
- ADAM17
- MMP13

## Pathways of the targets
- Notch signaling pathway (hsa04330)

## Classification
- Target-based classification of drugs > Peptidases and inhibitors > Metallo peptidases > Family M10 > MMP13
- Target-based classification of drugs > Peptidases and inhibitors > Metallo peptidases > Family M12 > ADAM17

## Comment
- Treatment of rheumatoid arthritis

## Cross-references
- CAS: 287405-51-0
- PubChem: 96025542
- ChEBI: 177520
- LigandBox: D08859
